MNXR129769: cysteine synthase

Reaction: 5-Mercapto-2-nitrobenzoate + 3-chloro-L-alanine = S-(3-Carboxy-4-nitrophenyl)-L-cysteine + chloride
Not balanced or not checked.
Compounds:
- 5-Mercapto-2-nitrobenzoate (MNXM164344; sabiorkM:25425), C7H5NO4S, charge 0, SMILES O=C(O)C1=C([N+](=O)[O-])C=CC(S)=C1
- 3-chloro-L-alanine (MNXM733149; chebi:58132), C3H6ClNO2, charge 0, SMILES [NH3+][C@@H](CCl)C(=O)[O-]
- S-(3-Carboxy-4-nitrophenyl)-L-cysteine (MNXM165119; sabiorkM:25457)
- chloride (MNXM735978; chebi:17996), Cl, charge -1, SMILES [Cl-]
EC numbers: 2.5.1.47 (cysteine synthase)

The same reaction in each source database:
- SABIO-RK 10494: 3-Chloro-L-alanine + 5-Mercapto-2-nitrobenzoate = HCl + S-(3-Carboxy-4-nitrophenyl)-L-cysteine
